microRNA: hsa-miR-5571-3p
Species: Homo sapiens
Database: miRTarBase
Content: experimentally tested microRNA to target interactions; genes are those of the organism named

Weak evidence from HITS-CLIP, PMID 19536157 (2):
FRK, NELL2

Weak evidence from HITS-CLIP, PMID 23313552 (2):
- RPS21 (ribosomal protein S21)
- SFT2D3 (SFT2 domain containing 3)

Weak evidence from HITS-CLIP, PMID 23824327 (21):
- ABCB5 (ATP binding cassette subfamily B member 5)
- B3GNT7 (UDP-GlcNAc:betaGal beta-1,3-N-acetylglucosaminyltransferase 7)
- CYLD (CYLD lysine 63 deubiquitinase)
- DIO2 (iodothyronine deiodinase 2)
- FITM2 (fat storage inducing transmembrane protein 2)
- FREM1 (FRAS1 related extracellular matrix 1)
- IFT38 (intraflagellar transport 38)
- KANSL1 (KAT8 regulatory NSL complex subunit 1)
- LILRB2 (leukocyte immunoglobulin like receptor B2)
- MCM4 (minichromosome maintenance complex component 4)
- NKAP (NFKB activating protein)
- PTCD3 (pentatricopeptide repeat domain 3)
- RAD51 (RAD51 recombinase)
- RBM3 (RNA binding motif protein 3)
- SCN2B (sodium voltage-gated channel beta subunit 2)
- SELENON (selenoprotein N)
- SLC31A1 (solute carrier family 31 member 1)
- SOX7 (SRY-box transcription factor 7)
- SRP19 (signal recognition particle 19)
- TAF1B (TATA-box binding protein associated factor, RNA polymerase I subunit B)
- XRCC2 (X-ray repair cross complementing 2)

Weak evidence from HITS-CLIP, PMID 27418678 (3):
HOXD12, OSTF1, PHETA1

Weak evidence from PAR-CLIP, PMID 21572407 (4):
- ACVR1 (activin A receptor type 1)
- C8orf33 (chromosome 8 open reading frame 33)
- SDHD (succinate dehydrogenase complex subunit D)
- TOX4 (TOX high mobility group box family member 4)

Weak evidence from PAR-CLIP, PMID 22012620 (3):
- MIA3 (MIA SH3 domain ER export factor 3)
- UNKL (unk like zinc finger)
- ZFP14 (ZFP14 zinc finger protein)

Weak evidence from PAR-CLIP, PMID 22100165 (2):
- LRAT (lecithin retinol acyltransferase)
- DR1 (down-regulator of transcription 1)

Weak evidence from PAR-CLIP, PMID 22291592 (3):
- ADAMTS17 (ADAM metallopeptidase with thrombospondin type 1 motif 17)
- RGS6 (regulator of G protein signaling 6)
- ZNF34 (zinc finger protein 34)

Weak evidence from PAR-CLIP, PMID 23446348 (5):
- FKBP14 (FKBP prolyl isomerase 14)
- TNK2 (tyrosine kinase non receptor 2)
- TOR1B (torsin family 1 member B)
- GULP1 (GULP PTB domain containing engulfment adaptor 1)
- TRIM35 (tripartite motif containing 35)

Weak evidence from PAR-CLIP, PMID 24398324 (2):
RPS6KB1, TMED4

Weak evidence from PAR-CLIP, PMID 26701625 (1):
- MAP2K3 (mitogen-activated protein kinase kinase 3)

Weak evidence from PAR-CLIP, PMID 27292025 (2):
ABCG8, LYSET
